Pathway figure: Diagram of STING-mediated immune response to viruses
Paper: When STING Meets Viruses: Sensing, Trafficking and Response. Zhaohe Li, et al. Front Immunol. 2020;11:2064. PMC7550420, F1
Text mining of the figure suggests these Homo sapiens genes: CGAS, TBK1, IRF3

Caption: Diagram of STING-mediated immune response to viruses. The cytosolic dsDNA derived from DNA viruses, bacteria CDNs and mitochondria are sensed by cGAS, which catalyzes ATP and GTP to generate cGAMP. Cyclic GAMP directly binds to the pocket of STING dimer and initiates the translocation of STING. STING translocates from the ER to ERGIC, Golgi apparatus and endosome, where it is degraded in the lysosome. The phosphorylation, ubiquitination, and palmitoylation are essential for the activation of STING. The activated STING dimer recruits TBK1 to form the translocation complex. By recruiting and phosphorylating IRF3, the complex promoted IRF3 to entry into nucleus. STING induces the expression of type I IFN genes and other pro-inflammatory cytokines through the TBK1–IRF3 axis and NF-κB signal pathway.
